9-Riburonosyladenine (cpd08340) in ModelSEED biochemistry

formula C10H10N5O5, charge -1, mass 280.0; SMILES Nc1ncnc2c1ncn2[C@@H]1O[C@H](C(=O)[O-])[C@@H](O)[C@H]1O; InChIKey IBYWUFHJUDTSOC-SOVPELCUSA-M

Synonyms: 1-(6-amino-9H-purin-9-yl)-1-deoxy-beta-D-ribofuranuronate; 2-[(6-amino-4,9-dihydro-1H-purin-9-yl)]-4-hydroxy-5- (hydroxymethyl)tetrahydrofuran-3-one; 9-riburonosyladenine anion; adenin-9-yl riburonosate; adenin-9-yl riburonosate anion; adenosine 5'-carboxylate

KEGG C11501; MetaCyc 9-RIBURONOSYLADENINE; ChEBI 57605

Formed in:
- 2 O2 + 4 H+ + Adenosine => 2 H2O2 + 9-Riburonosyladenine (rxn03965, EC 1.1.3.39)
- O2 + 4 H+ + 5'-Dehydroadenosine => H2O2 + 9-Riburonosyladenine (rxn03967, EC 1.1.3.39)
- H2O + 2 O2 + Adenosine => 2 H2O2 + H+ + 9-Riburonosyladenine (rxn11659, EC 1.1.3.39)
- H2O + O2 + 5'-Dehydroadenosine => H2O2 + H+ + 9-Riburonosyladenine (rxn11660, EC 1.1.3.39)